Regulon: ArgR regulon
Organism: Corynebacterium aurimucosum ATCC 700975
Source: RegPrecise 3
Regulator type: Transcription factor
Regulation mode: repressor
Size: 8 genes in 1 operons
Method: comparative genomics reconstruction; positions are relative to the first gene's start codon
Biological process: Arginine biosynthesis
Effector: Arginine
Regulator family: ArgR
Regulator locus tag: cauri_1347
Regulog: ArgR - Corynebacteriaceae

Regulated operons:
- argC-argJ-argB-argD-argF-argR-argG-argH. Sites: TGAATAACATACG at -43 (score 4.1); TGCATTATTTGCT at -24 (score 4.2). Genes: argC (cauri_1352): N-acetyl-gamma-glutamyl-phosphate reductase (EC 1.2.1.38); argJ (cauri_1351): Glutamate N-acetyltransferase (EC 2.3.1.35) / N-acetylglutamate synthase (EC 2.3.1.1); argB (cauri_1350): Acetylglutamate kinase (EC 2.7.2.8); argD (cauri_1349): Acetylornithine aminotransferase (EC 2.6.1.11); argF (cauri_1348): Ornithine carbamoyltransferase (EC 2.1.3.3); argR (cauri_1347): Arginine pathway regulatory protein ArgR, repressor of arg regulon; argG (cauri_1346): Argininosuccinate synthase (EC 6.3.4.5); argH (cauri_1345): Argininosuccinate lyase (EC 4.3.2.1).
